Pathway figure: Proposed salinity tolerance mechanism in Cicer arietinum L
Paper: Improving Salt Tolerance of Chickpea Using Modern Genomics Tools and Molecular Breeding. Mayank Kaashyap, et al. Curr Genomics. 2017 Dec;18(6):557-567. PMC5684649, F1
Automatic matches of the figure's words to Homo sapiens gene names (unchecked): CAP2, CARF, SOS2, SOS1

Caption: Overview of the proposed salinity tolerance mechanism in Cicer arietinum L. Upon salt stress, Ca2+, ROS and hormone signalling are activated. AP2/ERF, CAP2, CarNAC, CarF box-1 type transcription factors have been reported to overexpress at the stress reception. The Salt Overly Sensitive (SOS) pathway regulates the Na+/ H+ antiporters. Ubiquitin, Ionositol, ABA, MeJA and salicylic acid pathways are induced by gene(s) such as CarLEA (Cicer arietinum late embryogenesis protein).
